COPS5-HTR6 complex
Homo sapiens, CORUM

Synonyms: JAB1-5-HT6R complex
Functions: G protein-coupled receptor signaling pathway; serotonin receptor signaling pathway
Disease: The 5-hydroxytryptamine receptor 6 (5-HT6R) is one of the serotonin receptors, and it plays important roles in Alzheimer disease, depression, and learning and memory disorders (PMID: 20093369).
Cell line: HEK393 cells
Purification: coimmunoprecipitation; fluorescent resonance energy transfer; gst pull down
Reference: PMID 20093369

Subunits (2):
- COPS5 (COP9 signalosome subunit 5): COP9 signalosome complex subunit 5
- HTR6 (5-hydroxytryptamine receptor 6): 5-hydroxytryptamine receptor 6
